MNXR202980: 4-oxocyclohexane-1-carboxylate:oxygen oxidoreductase (4-oxocyclohex-2-ene-1-carboxylate-forming)

Reaction: 4-oxocyclohex-2-ene-1-carboxylate (MNXM1410623) + H2O2 (MNXM732620) = 4-oxocyclohexane-1-carboxylate (MNXM3868) + O2 (MNXM735438)
Mass and charge balanced.
Compounds:
- 4-oxocyclohex-2-ene-1-carboxylate (MNXM1410623; chebi:229702), C7H7O3, charge -1, SMILES O=C1C=CC(C(=O)[O-])CC1
- H2O2 (MNXM732620; chebi:16240), H2O2, charge 0, SMILES [H]OO[H]
- 4-oxocyclohexane-1-carboxylate (MNXM3868; chebi:15777), C7H9O3, charge -1, SMILES O=C1CCC(C(=O)[O-])CC1
- O2 (MNXM735438; chebi:15379), O2, charge 0, SMILES O=O
EC numbers: 1.17.3.5 (4-oxocyclohexanecarboxylate 2-dehydrogenase)

The same reaction in each source database:
- KEGG R13285 (4-oxocyclohexane-1-carboxylate:oxygen oxidoreductase (4-oxocyclohex-2-ene-1-carboxylate-forming)): 4-Oxocyclohexanecarboxylate + Oxygen <=> 4-Oxocyclohex-2-ene-1-carboxylate + Hydrogen peroxide
- Rhea 79151: 4-oxocyclohexane-1-carboxylate + O2 = 4-oxocyclohex-2-ene-1-carboxylate + H2O2
